Pathway: peptidoglycan biosynthesis
Organism: Streptococcus oralis

Class: Cell wall biogenesis

Member: Penicillin-binding protein 1A, gene ponA, UniProt Q00573, EC 2.4.99.28, 3.4.16.4
  [GlcNAc-(1->4)-Mur2Ac(oyl-L-Ala-gamma-D-Glu-L-Lys-D-Ala-D-Ala)](n)-di-trans,octa-cis-undecaprenyl diphosphate + beta-D-GlcNAc-(1->4)-Mur2Ac(oyl-L-Ala-gamma-D-Glu-L-Lys-D-Ala-D-Ala)-di-trans,octa-cis-undecaprenyl diphosphate = [GlcNAc-(1->4)-Mur2Ac(oyl-L-Ala-gamma-D-Glu-L-Lys-D-Ala-D-Ala)](n+1)-di-trans,octa-cis-undecaprenyl diphosphate + di-trans,octa-cis-undecaprenyl diphosphate + H(+) [RHEA:23708]
  Preferential cleavage: (Ac)2-L-Lys-D-Ala-|-D-Ala. Also transpeptidation of peptidyl-alanyl moieties that are N-acyl substituents of D-alanine.
  Location: Secreted
